POLR3K: pathway-derived functional interactions
Reactome functional interaction network. Organism: Homo sapiens.

- POLR3K is acted on by [activation] NFIA, NFIB, NFIC, NFIX, SSB.
- POLR3K is functionally linked, without direction, to [same complex, shared input] BDP1, BRF1, BRF2, GTF3A, GTF3C1, GTF3C2, GTF3C3, GTF3C4, GTF3C5, GTF3C6, POU2F1, SNAPC1, SNAPC2, SNAPC3, SNAPC4, SNAPC5, TBP, ZNF143.
- POLR3K is functionally linked, without direction, to [same complex] CRCP, POLR1C, POLR1D, POLR2E, POLR2F, POLR2H, POLR2K, POLR2L, POLR3A, POLR3B, POLR3C, POLR3D, POLR3E, POLR3F, POLR3G, POLR3GL, POLR3H.